Organism: Gluconobacter oxydans (strain 621H) (Gluconobacter suboxydans)

Sub-pathway: sn-glycerol 3-phosphate from glycerol
Step 1 of 1: Glycerol kinase, gene glpK (GOX2090), UniProt Q5FP70, EC 2.7.1.30
  glycerol + ATP = sn-glycerol 3-phosphate + ADP + H(+) [RHEA:21644]
  Regulation: Inhibited by fructose 1,6-bisphosphate (FBP).
  Evidence for the pathway: by sequence model

Pathway: glycerol degradation via glycerol kinase pathway (polyol metabolism) in Gluconobacter oxydans (strain 621H) (Gluconobacter suboxydans).
